Drug: Enviomycin sulfate (JP18)
KEGG drug D03278
Also called: Tuberactin (TN)

## Efficacy
- Antibacterial (tuberculostatic), Protein biosynthesis inhibitor

## Interactions
- Drug interaction

## Class
- Antibacterial
- DG01966  Antitubercular

## Classification
- Anatomical Therapeutic Chemical (ATC) classification > J ANTIINFECTIVES FOR SYSTEMIC USE > J04 ANTIMYCOBACTERIALS > J04A DRUGS FOR TREATMENT OF TUBERCULOSIS > J04AB Antibiotics > J04AB06 Enviomycin
- Drug groups > Antibacterial > DG01966  Antitubercular > DG01219  Enviomycin
- Antimicrobials > Antibacterials > Protein biosynthesis inhibitor > Aminoglycoside
- Drugs listed in the Japanese Pharmacopoeia > Chemicals

## Comment
- Polypeptide
- ATC code: J04AB06
- Chemical structure group: DG01219

## Cross-references
- CAS: 53760-33-1
- PubChem: 17397430
